Organism: Homo sapiens
Source: PhosphoSitePlus regulatory sites

Modified sites with a known effect (9):
- K48 acetylation: KHKSDFGkFVLSSGK | domain Calreticulin | function: protein conformation | PMID 18795239
- K62 acetylation: KFYGDEEkDKGLQTS | domain Calreticulin | function: protein conformation | PMID 18795239
- K64 acetylation: YGDEEKDkGLQTSQD | domain Calreticulin | function: protein conformation | PMID 18795239
- K153 acetylation: VIFNYKGkNVLINKD | domain Calreticulin | function: protein conformation | PMID 18795239
- K159 acetylation: GKNVLINkDIRCKDD | domain Calreticulin | function: protein conformation | PMID 18795239
- K206 acetylation: DWDFLPPkKIKDPDA | domain Calreticulin | function: protein conformation | PMID 18795239
- K207 acetylation: WDFLPPKkIKDPDAS | domain Calreticulin | function: protein conformation; enzymatic activity, induced | note: K207 of P-domain is the active site residue controlling TAase activity. | PMID 18795239; 33585151
- K209 acetylation: FLPPKKIkDPDASKP | domain Calreticulin | function: protein conformation | PMID 18795239
- K238 acetylation: SKPEDWDkPEHIPDP | domain Calreticulin | function: protein conformation | PMID 18795239

Protein: CALR (calreticulin)
Protein type: ACETYLTRANSFERASE; Acetyltransferase; Calcium-binding; Motility/polarity/chemotaxis; Nuclear receptor co-regulator; Secreted; Secreted, signal peptide
UniProt: P27797
